# C1c-C1d:*-C1b:C1a+C1a+C5a-C1a+C1a+C5a
KEGG reaction class RC00200 (atom-type changes at the reaction centre, the different atoms and the matched atoms)

Substrate-product pairs:
  3-Methyl-2-oxobutanoic acid / 2-Dehydropantoate

Reactions:
  2-Dehydropantoate <=> 3-Methyl-2-oxobutanoic acid + Formaldehyde (R01216)
  5,10-Methylenetetrahydrofolate + 3-Methyl-2-oxobutanoic acid + H2O <=> Tetrahydrofolate + 2-Dehydropantoate (R01226)

Pathways:
  Pantothenate and CoA biosynthesis (rn00770)
  Metabolic pathways (rn01100)
  Biosynthesis of secondary metabolites (rn01110)
  Biosynthesis of cofactors (rn01240)

Orthologs:
  3-methyl-2-oxobutanoate hydroxymethyltransferase [EC:2.1.2.11] (K00606)
